TRIM28: innate immunity interactions
Curated in InnateDB. Organism: Homo sapiens.

BMI1 physically associates with TRIM28 (physical association). coimmunoprecipitation, epithelial cell, prostate gland, PMID 24457600
CDK2 physically associates with TRIM28 (physical association). coimmunoprecipitation, embryonic stem cell line, PMID 21319273
EEB physically associates with TRIM28 (physical association). anti bait coimmunoprecipitation, epithelial cell, prostate gland, PMID 24457600
RNF2 (RING1B physically associates with TRIM28 (physical association). anti bait coimmunoprecipitation, epithelial cell, prostate gland, PMID 24457600